MNXR175969: cyclic alcohol dehydrogenase (quinone)

Reaction: cyclic ketone + Reduced-Quinones = Cyclic alcohol + a quinone
Not balanced or not checked.
Compounds:
- cyclic ketone (MNXM16953; chebi:3992)
- Reduced-Quinones (MNXM681097; seedM:cpd28074), C6H2O2*4, charge 0, SMILES [*]C1=C([*])C(O)=C([*])C([*])=C1O
- Cyclic alcohol (MNXM16955; keggC:C03491)
- a quinone (MNXM2499; metacycM:Quinones), C6O2*4, charge 0, SMILES [*]C1=C([*])C(=O)C([*])=C([*])C1=O
EC numbers: 1.1.5.7 (cyclic alcohol dehydrogenase (quinone))

The same reaction in each source database:
- ModelSEED rxn21567 (cyclic alcohol dehydrogenase (quinone); MCAD; RXN-11239.c; cyclic alcohol dehydrogenase; cyclic alcohol:quinone oxidoreductase): Cyclic-Alcohols + Quinones = Cyclic-Ketones + Reduced-Quinones
